ORF0
Turnip yellows virus (isolate FL-1) (TuYV) (BWYV-FL1), UbiBrowser, known E3 ligase substrates

E3 family: Other

Substrates (1):
- AGO9: PMID 22199232
